Organism: Homo sapiens
Source: HGNC, mainclass

Members (7):
SFN, YWHAB, YWHAE, YWHAG, YWHAH, YWHAQ, YWHAZ

Category: 14-3-3 phospho-serine/phospho-threonine binding proteins